An enzyme

## Reaction
* ATP + a medium-chain fatty acid + a holo-[acyl-carrier protein] = AMP + diphosphate + a medium-chain acyl-[acyl-carrier protein]

## Reactions in KEGG
* ATP + Medium-chain fatty acid + Acyl-carrier protein <=> AMP + Diphosphate + Medium-chain acyl-[acyl-carrier protein] (R12148)

## Substrates
* ATP; medium-chain fatty acid; holo-[acyl-carrier protein]

## Products
* AMP; diphosphate; medium-chain acyl-[acyl-carrier protein]

Name of this enzyme: medium-chain-fatty-acid---[acyl-carrier-protein] ligase
EC 6.2.1.47
Class: Ligases > Forming carbon-sulfur bonds > Acid-thiol ligases
Systematic name: medium-chain-fatty-acid:[acyl-carrier protein] ligase (AMP-forming)
Also called: jamA (gene name)

## Comment
* The enzyme ligates medium chain fatty acids (with aliphatic chain of 6-12 carbons) to an acyl-carrier protein.

## Orthologs
* medium-chain-fatty-acid---[acyl-carrier-protein] ligase (jamA, K21107)

## History
* EC 6.2.1.47 created 2016

## References
* Edwards DJ et al. Structure and biosynthesis of the jamaicamides, new mixed polyketide-peptide neurotoxins from the marine cyanobacterium Lyngbya majuscula. Chem Biol 11:817-33 (2004) PMID:15217615
* Zhu X et al. De novo biosynthesis of terminal alkyne-labeled natural products. Nat Chem Biol 11:115-20 (2015) PMID:25531891
